IL1RL1: innate immunity interactions
Curated in InnateDB. Organism: Homo sapiens.

- Complex of 3 interactors (physical association). isothermal titration calorimetry, PMID 19836339; nuclear magnetic resonance, PMID 19836339; dynamic light scattering, PMID 18450470
- GATA3 interacts with IL1RL1 (physical association; IL1RL1 dna). chromatin immunoprecipitation assay, T-helper 1 cell, peripheral blood, PMID 23232398
- IL1RL1 physically interacts with IL33 (physical interaction). x-ray crystallography, PMID 23980170; surface plasmon resonance, PMID 23980170; pull down, PMID 19439663
- IL33 interacts with IL1RL1 (physical association). pull down, PMID 19559631; molecular sieving, PMID 19836339; nuclear magnetic resonance, PMID 19836339; coimmunoprecipitation, PMID 19439663; pull down, PMID 18450470
- IRAK4 physically interacts with IL1RL1 (physical interaction). coimmunoprecipitation, kidney cell line, PMID 16286016; anti tag coimmunoprecipitation, kidney cell line, PMID 12538665; coimmunoprecipitation, kidney cell line, PMID 15084582
- TBX21 interacts with IL1RL1 (physical association; IL1RL1 dna). chromatin immunoprecipitation assay, T-helper 1 cell, peripheral blood, PMID 23232398